Possible Homo sapiens genes, matched automatically to the figure's text: TUBB4B, TUBB6, TUBA1C, TUBB1, TUBB3, TUBA3C, TUBAL3, TUBA3D, TUBA1B, ACTA1, TUBB4A, TUBG1, REL, TUBE1, TUBA8, TUBB, TUBA3E, RELB, ACTB, TUBA1A, TUBA4A, TUBD1, RELA, ACTA2, NFKB2, TUBG2, TUBB2B, ACTG2, ACTC1, NFKB1, ACTG1, TUBB2A, WDTC1

Caption: 1). PEI/DNA complexes internalize into cells utilizing actin-dependent pathway. 2). The endosomes containing PEI/DNA complexes travel inside the cytoplasm along the microtubules and reach the perinuclear space where the DNA is released through an unknown mechanism. 3). An alternative mechanism may involve direct release of PEI/DNA complex from endosomal/lysosomal compartments, followed by the transport of the complex through the cytoplasm and to the nucleus. 4). The DNA import to the nucleus can be enhanced by activating cellular signaling by Pluronic® block copolymers. In this case Pluronics® bind with the cell membranes and activate phosphorylation of IκB by an IκB-kinase (not shown). The phosphorylated IκB dissociates from its complex with NFκB. The released active NFκB enhances transport of DNA into nucleus in a promoter-dependent fashion.
Paper: Endocytosis of Nanomedicines. Gaurav Sahay, et al. J Control Release. ;145(3):182-195. PMC2902597, Fig. 9
Pathway figure: Endocytosis of Nanomedicines
